Pathway figure: Oncogenic Signaling Disruptor, NDRG1: Molecular and Cellular Mechanisms of Activity
Paper: The Oncogenic Signaling Disruptor, NDRG1: Molecular and Cellular Mechanisms of Activity. Jason Chekmarev, et al. Cells. 2021 Sep;10(9):2382. PMC8465210, F10
Text mining of the figure suggests these Homo sapiens genes: CTNNB1, GSK3B, APC, CDH1, CCND1, NDRG1

Caption: The Wnt/β-catenin signaling pathway and NDRG1’s effect on β-catenin localization. In the absence of the Wnt ligand, β-catenin is phosphorylated by the destruction complex (consisting of casein kinase 1α (CK1α), glycogen synthase kinase 3β (GSK3β), the tumor suppressor APC, scaffold protein AXIN, and others (not shown)) leading to its proteasomal degradation. The Wnt ligand binds to and activates the LRP5/6 and Frizzled co-receptors. The activated receptor then recruits Dishevelled (DVL), where it activates and then sequesters the “destruction complex”, which inhibits its activity, allowing non-phosphorylated β-catenin to accumulate in the cytosol and then translocate to the nucleus. Here β-catenin acts as a co-activator with the T cell factor (TCF) family of transcription factors, which up-regulate proteins such as cyclin D1 and c-myc that promote oncogenesis. NDRG1 up-regulation by iron-binding ligands such as DFO or Dp44mT inhibits β-catenin from translocating to the nucleus, preventing its transactivation activity and promoting cytosolic β-catenin localization to the membrane to form part of the adherens complex.
